Thiamine metabolism in Rothia mucilaginosa ATCC 25296
Subsystem of iRM23NL: Genome-scale metabolic model of Rothia mucilaginosa DSM20746 (BioModels MODEL2310240001), a genome-scale metabolic model of Rothia mucilaginosa ATCC 25296. It holds 4 reactions and 2 genes.

- Glyceraldehyde 3-phosphate + H+ + Pyruvate -> CO2 + 1-deoxy-D-xylulose 5-phosphate in the cytosol. 1-deoxy-D-xylulose 5-phosphate synthase (EC 2.2.1.7), no gene assigned.
- 2-Methyl-4-amino-5-hydroxymethylpyrimidine diphosphate + 4-Methyl-5-(2-phosphoethyl)-thiazole + H+ -> Diphosphate + Thiamin monophosphate in the cytosol. Thiamine-phosphate diphosphorylase (EC 2.5.1.3), encoded by ROTMU0001_RS07455.
- ATP + Thiamin monophosphate -> ADP + Thiamine diphosphate in the cytosol. Thiamine-phosphate kinase (EC 2.7.4.16), no gene assigned.
- H2O + Thiamine diphosphate -> H+ + Phosphate + Thiamin monophosphate in the cytosol. Thiamin pyrophosphatase (EC 3.6.1.-, 3.6.1.15), encoded by ROTMU0001_RS02860.

Genes: ROTMU0001_RS02860, ROTMU0001_RS07455